Rex regulon
Nocardia farcinica IFM 10152, RegPrecise 3

Biological process: Energy metabolism
Effector: NADH
Regulator family: Rex
Regulator locus tag: nfa51710
Regulog: Rex - Actinomycetales
Regulator type: Transcription factor
Regulation mode: repressor
Size: 5 genes in 2 operons
Method: comparative genomics reconstruction; positions are relative to the first gene's start codon

Regulated operons:
Operon rex-hemA-hemC-hemD
  Site: TTGTGCATGGCTTCACAA at -179 (score 5.5)
  rex (nfa51710): Redox-sensitive transcriptional regulator Rex
  hemA (nfa51700): Glutamyl-tRNA reductase (EC 1.2.1.70)
  hemC (nfa51690): Porphobilinogen deaminase (EC 2.5.1.61)
  hemD (nfa51680): Uroporphyrinogen-III methyltransferase (EC 2.1.1.107) / Uroporphyrinogen-III synthase (EC 4.2.1.75)
Operon whiB
  Site: TCGTGAAAGCATTCACAA at -106 (score 6.1)
  whiB (nfa45800): WhiB-family transcriptional regulator involved in differentiation and sporulation
